Category: Glycine N-Methyltransferase Deficiency
Organism: Homo sapiens
Source: DisGeNet, disease

Members (3):
AHCY, GNMT, MAT1A